GCG1 (SGD:S000000965)
Organism: Saccharomyces cerevisiae S288C
Type: Gene Ontology causal activity model

Annotated activities:
- GCG1 has gamma-glutamylcyclotransferase activity [PMID 23070364]
- GCG1 acts in glutathione catabolic process [PMID 23070364]
Other statements:
- GCG1 (located in cytoplasm) [PMID 14562095]
- GCG1 (located in nucleus) [PMID 14562095]